# scyllo-inositol:NAD+ oxidoreductase
KEGG reaction R09953

[Equation]
scyllo-Inositol + NAD+ <=> 2,4,6/3,5-Pentahydroxycyclohexanone + NADH + H+

[Compounds]
  NAD+ (C00003, C21H28N7O14P2)
  NADH (C00004, C21H29N7O14P2)
  H+ (C00080, H)
  2,4,6/3,5-Pentahydroxycyclohexanone (C00691, C6H10O6)
  scyllo-Inositol (C06153, C6H12O6)

[Substrate-product pairs]
  NAD+ / NADH (RC00001)
  2,4,6/3,5-Pentahydroxycyclohexanone / scyllo-Inositol (RC00182)

[Pathways]
  Inositol phosphate metabolism (map00562)
  Metabolic pathways (map01100)
  Microbial metabolism in diverse environments (map01120)

[Enzymes]
  scyllo-inositol 2-dehydrogenase (NAD+) (EC 1.1.1.370)

[Orthologs]
  scyllo-inositol 2-dehydrogenase (NAD+) (iolX, K16043)

[Cross-references]
  RHEA: 17616
